Bloch Pathway (Cholesterol Biosynthesis)
Source: PathBank, through Pathway Commons. Organism: Homo sapiens.
Genes (9): CYP51A1, DHCR24, DHCR7, EBP, HSD17B7, LBR, MSMO1, NSDHL, SC5D
Small molecules (22): 14-demethyllanosterol; 3-Keto-4-methylzymosterol; 32-Hydroxylanosterol; 4,4-Dimethyl-14a-formyl-5alpha-cholesta-8,24-dien-3beta-ol; 4,4-dimethyl-5alpha-cholesta-8,14,24-trien-3beta-ol; 4a-Carboxy-4b-methyl-5a-cholesta-8,24-dien-3b-ol; 4a-Formyl-5a-cholesta-8,24-dien-3b-ol; 4alpha-hydroxymethyl-4beta-methylzymosterol; 4alpha-methylzymosterol; 4beta-methylzymosterol-4-carbaldehyde; 5alpha-cholesta-7,24-dien-3beta-ol; 7-dehydrodesmosterol; FMN; FMNH2; cholesterol; desmosterol; formic acid; iron(2+); iron(3+); lanosterol; zymosterol; zymosterol intermediate 2
The pairs below are inferred automatically from reactions and complexes. Any citations are for those, not for the pair itself.

Network:
DHCR24 catalyses a step that precedes the step catalysed by CYP51A1, DHCR7; SC5D [PMID 3037232, 10344195, 10786622, 11519011, 12189593, 17984220 and 2 more].
DHCR7 catalyses a step that precedes the step catalysed by DHCR24 [PMID 6833883, 9291139, 9465114, 10329655, 11519011, 11969204 and 5 more].
EBP catalyses a step that precedes the step catalysed by SC5D [PMID 2422166, 3997841, 9291139, 9894009, 10344195, 10391218 and 8 more].
MSMO1 catalyses a step that precedes the step catalysed by NSDHL [PMID 240818, 4401584, 7228857, 8663358, 10710235, 12829805 and 1 more].
NSDHL catalyses a step that precedes the step catalysed by HSD17B7 [PMID 4401584, 10710235, 11969204, 12829805, 14506130].
SC5D catalyses a step that precedes the step catalysed by DHCR24; DHCR7 [PMID 3997841, 9291139, 9465114, 9634533, 9653161, 9683613 and 9 more].
4a-Carboxy-4b-methyl-5a-cholesta-8,24-dien-3b-ol is consumed under control of NSDHL.
Each of FMNH2, 4,4-Dimethyl-14a-formyl-5alpha-cholesta-8,24-dien-3beta-ol, 32-Hydroxylanosterol is consumed under control of CYP51A1.
5alpha-cholesta-7,24-dien-3beta-ol is consumed under control of SC5D [PMID 3997841, 9291139, 10344195, 11969204, 12189593, 12812989].
lanosterol is consumed under control of CYP51A1 [PMID 2007571, 3771545, 8619637, 11969204, 18694951, 20149798].
Each of 4a-Formyl-5a-cholesta-8,24-dien-3b-ol, 14-demethyllanosterol, 4alpha-methylzymosterol, 4beta-methylzymosterol-4-carbaldehyde, 4alpha-hydroxymethyl-4beta-methylzymosterol is consumed under control of MSMO1.
desmosterol is consumed under control of DHCR24 [PMID 6833883, 11519011, 17015489, 17984220, 18216769, 19520779 and 2 more].
4,4-dimethyl-5alpha-cholesta-8,14,24-trien-3beta-ol is consumed under control of LBR [PMID 9630650, 9878250, 12618959, 16784888].
zymosterol is consumed under control of EBP [PMID 2422166, 9894009, 10391218, 10391219, 12133002].
7-dehydrodesmosterol is consumed under control of DHCR7 [PMID 9291139, 9465114, 10329655, 11111101, 11969204].
iron(2+) is consumed under control of MSMO1, SC5D.
3-Keto-4-methylzymosterol is consumed under control of HSD17B7.
zymosterol intermediate 2 is consumed under control of HSD17B7 [PMID 11969204, 12829805].
4a-Carboxy-4b-methyl-5a-cholesta-8,24-dien-3b-ol is used to produce 3-Keto-4-methylzymosterol, zymosterol intermediate 2.
FMNH2 is used to produce 32-Hydroxylanosterol, 4,4-Dimethyl-14a-formyl-5alpha-cholesta-8,24-dien-3beta-ol, 4,4-dimethyl-5alpha-cholesta-8,14,24-trien-3beta-ol, FMN, formic acid.
5alpha-cholesta-7,24-dien-3beta-ol is used to produce 7-dehydrodesmosterol [PMID 3997841, 10344195, 12189593, 12812989]; iron(3+).
lanosterol is used to produce 32-Hydroxylanosterol, FMN, formic acid.
4,4-Dimethyl-14a-formyl-5alpha-cholesta-8,24-dien-3beta-ol is used to produce 4,4-dimethyl-5alpha-cholesta-8,14,24-trien-3beta-ol, FMN, formic acid.
32-Hydroxylanosterol is used to produce 4,4-Dimethyl-14a-formyl-5alpha-cholesta-8,24-dien-3beta-ol, FMN, formic acid.
Each of 4a-Formyl-5a-cholesta-8,24-dien-3b-ol, 4beta-methylzymosterol-4-carbaldehyde is used to produce 4a-Carboxy-4b-methyl-5a-cholesta-8,24-dien-3b-ol, iron(3+).
desmosterol is used to produce cholesterol [PMID 6833883, 11111101, 11519011, 17015489, 17984220, 18216769 and 2 more].
4,4-dimethyl-5alpha-cholesta-8,14,24-trien-3beta-ol is used to produce 14-demethyllanosterol [PMID 7946524, 9878250, 11969204, 12618959, 16784888].
zymosterol is used to produce 5alpha-cholesta-7,24-dien-3beta-ol [PMID 2422166, 10391218, 10391219].
14-demethyllanosterol is used to produce 4alpha-hydroxymethyl-4beta-methylzymosterol, iron(3+).
4alpha-methylzymosterol is used to produce iron(3+).
7-dehydrodesmosterol is used to produce desmosterol [PMID 9465114, 10329655, 11111101].
iron(2+) is used to produce 4a-Carboxy-4b-methyl-5a-cholesta-8,24-dien-3b-ol, 4a-Formyl-5a-cholesta-8,24-dien-3b-ol, 4alpha-hydroxymethyl-4beta-methylzymosterol, 4beta-methylzymosterol-4-carbaldehyde, 7-dehydrodesmosterol; iron(3+) [PMID 199619, 2154449, 8299992, 8695634, 8942986, 9162052 and 8 more].
3-Keto-4-methylzymosterol is used to produce 4alpha-methylzymosterol.
zymosterol intermediate 2 is used to produce zymosterol [PMID 11969204, 12829805].
4alpha-hydroxymethyl-4beta-methylzymosterol is used to produce 4beta-methylzymosterol-4-carbaldehyde, iron(3+).
CYP51A1 controls production of 32-Hydroxylanosterol, 4,4-Dimethyl-14a-formyl-5alpha-cholesta-8,24-dien-3beta-ol, FMN, formic acid; 4,4-dimethyl-5alpha-cholesta-8,14,24-trien-3beta-ol [PMID 2007571, 3771545, 8619637, 11969204, 20149798].
DHCR24 controls production of cholesterol [PMID 6833883, 11519011, 17015489, 17984220, 18216769, 19520779 and 2 more].
DHCR7 controls production of desmosterol [PMID 9291139, 9465114, 10329655, 11111101, 11969204].
EBP controls production of 5alpha-cholesta-7,24-dien-3beta-ol [PMID 2422166, 9894009, 10391218, 10391219, 12133002].
HSD17B7 controls production of zymosterol [PMID 11969204, 12829805]; 4alpha-methylzymosterol [PMID 12829805].
LBR controls production of 14-demethyllanosterol [PMID 9630650, 9878250, 12618959, 16784888].
MSMO1 controls production of 4a-Carboxy-4b-methyl-5a-cholesta-8,24-dien-3b-ol, 4a-Formyl-5a-cholesta-8,24-dien-3b-ol, 4alpha-hydroxymethyl-4beta-methylzymosterol, 4beta-methylzymosterol-4-carbaldehyde, iron(3+).
NSDHL controls production of 3-Keto-4-methylzymosterol; zymosterol intermediate 2 [PMID 4401584, 10710235, 14506130].
SC5D controls production of 7-dehydrodesmosterol [PMID 3997841, 9291139, 10344195, 11969204, 12189593, 12812989]; iron(3+).
FMNH2 reacts with 32-Hydroxylanosterol, 4,4-Dimethyl-14a-formyl-5alpha-cholesta-8,24-dien-3beta-ol, lanosterol.
Each of 5alpha-cholesta-7,24-dien-3beta-ol, 4a-Formyl-5a-cholesta-8,24-dien-3b-ol, 14-demethyllanosterol, 4alpha-methylzymosterol reacts with iron(2+).
iron(2+) reacts with 4alpha-hydroxymethyl-4beta-methylzymosterol, 4beta-methylzymosterol-4-carbaldehyde.